Organism: Escherichia coli K-12
EC: 3.6.1.54

Reactions catalysed
UDP-2-N,3-O-bis[(3R)-3-hydroxytetradecanoyl]-α-D-glucosamine + Water => Uridine 5'-monophosphate + Hydrogen Ion + 2,3-bis[(3R)-3-hydroxymyristoyl]-α-D-glucosaminyl 1-phosphate

Function
Involved in hydrolase activity. Catalyzes the hydrolysis of the pyrophosphate bond of UDP-2,3-diacylglucosamine to yield 2,3-diacylglucosamine 1- phosphate (lipid X) and UMP.

Enzyme or complex: UDP-2,3-diacylglucosamine hydrolase (lpxH, UniProt P43341)